Pathway: L-histidine biosynthesis
Organism: Cronobacter sakazakii (strain ATCC BAA-894) (Enterobacter sakazakii)

Class: Amino-acid biosynthesis

Sub-pathway: L-histidine from 5-phospho-alpha-D-ribose 1-diphosphate
Step 4 of 9: 1-(5-phosphoribosyl)-5-[(5-phosphoribosylamino)methylideneamino] imidazole-4-carboxamide isomerase, gene hisA (ESA_01193), UniProt A7MHE2, EC 5.3.1.16
  1-(5-phospho-beta-D-ribosyl)-5-[(5-phospho-beta-D-ribosylamino)methylideneamino]imidazole-4-carboxamide = 5-[(5-phospho-1-deoxy-D-ribulos-1-ylimino)methylamino]-1-(5-phospho-beta-D-ribosyl)imidazole-4-carboxamide [RHEA:15469]
  Location: Cytoplasm
  Evidence for the pathway: by sequence model
Step 5 of 9: Imidazole glycerol phosphate synthase subunit HisF, gene hisF (ESA_01192), UniProt A7MHE1, EC 4.3.2.10
  5-[(5-phospho-1-deoxy-D-ribulos-1-ylimino)methylamino]-1-(5-phospho-beta-D-ribosyl)imidazole-4-carboxamide + L-glutamine = D-erythro-1-(imidazol-4-yl)glycerol 3-phosphate + 5-amino-1-(5-phospho-beta-D-ribosyl)imidazole-4-carboxamide + L-glutamate + H(+) [RHEA:24793]
  Location: Cytoplasm
  Function: IGPS catalyzes the conversion of PRFAR and glutamine to IGP, AICAR and glutamate. The HisF subunit catalyzes the cyclization activity that produces IGP and AICAR from PRFAR using the ammonia provided by the HisH subunit.
  Evidence for the pathway: by sequence model
Step 7 of 9: Histidinol-phosphate aminotransferase, gene hisC (ESA_01196), UniProt A7MJP4, EC 2.6.1.9
  L-histidinol phosphate + 2-oxoglutarate = 3-(imidazol-4-yl)-2-oxopropyl phosphate + L-glutamate [RHEA:23744]
  Cofactors: pyridoxal 5'-phosphate
  Evidence for the pathway: by sequence model
